DNLZ (Homo sapiens): relations recorded in Comparative Toxicogenomics Database
This database curates links between chemicals and genes. Its gene-to-gene pairs are inferred by rule, often only because both genes are linked to the same chemical, so the cited papers may not show a direct effect.

DNLZ has its expression controlled by PIK3CA [PMID 20453058].
DNLZ is affected by FR900359 [PMID 37730182]; aristolochic acid A [PMID 33212167]; benzo[a]pyrene [PMID 21632981]; copper(II) sulfate [PMID 19549813]; cyclosporin A [PMID 20106945, 25562108, 27989131]; quercetin [PMID 35688186]; sunitinib [PMID 31533062]; temozolomide [PMID 31758290]; trichostatin A [PMID 28542535]; valproic acid [PMID 25979313, 29154799].